A biosynthetic gene cluster
Organism: Saccharopolyspora erythraea NRRL 2338 (NCBI taxon 405948)
Biosynthetic class: terpene
Locus: AM420293.1, positions 4075163-4077099
Annotation: completeness unknown, quality questionable.

Genes, in cluster order
- SACE_3721 (CAM02993.1; 285 aa, - strand): methyltransferase. predicted role: biosynthetic, additional
- SACE_3722 (CAM02994.1; 354 aa, - strand): terpene synthase, metal-binding. predicted role: biosynthetic; domains Terpene_synth_C

References: PMID 17369815

This cluster makes 2-methylisoborneol (MIBiG BGC0000659).

Compounds
- 2-methylisoborneol: C11H20O, 168.1514 Da; SMILES CC1(C2CCC1(C(C2)(C)O)C)C; database ids pubchem:16913